Pathway: gluconeogenesis
Organism: Saccharopolyspora erythraea (strain ATCC 11635 / DSM 40517 / JCM 4748 / NBRC 13426 / NCIMB 8594 / NRRL 2338)

Class: Carbohydrate biosynthesis

Member: Phosphoenolpyruvate carboxykinase [GTP], gene pckG (SACE_7274), UniProt A4FQV7, EC 4.1.1.32
  oxaloacetate + GTP = phosphoenolpyruvate + GDP + CO2 [RHEA:10388]
  Cofactors: Mn(2+)
  Location: Cytoplasm
  Evidence for the pathway: by sequence model
Member: Triosephosphate isomerase, gene tpiA (SACE_2145), UniProt A4FBM6, EC 5.3.1.1
  D-glyceraldehyde 3-phosphate = dihydroxyacetone phosphate [RHEA:18585]
  Location: Cytoplasm
  Function: Involved in the gluconeogenesis. Catalyzes stereospecifically the conversion of dihydroxyacetone phosphate (DHAP) to D-glyceraldehyde-3-phosphate (G3P).
  Evidence for the pathway: by sequence model
